Lysoplasmalogenase (gene TMEM86B, UniProt Q8N661, HMDBP11979, locus 19q13.42); also called Transmembrane protein 86B

Organism: Homo sapiens
EC: 3.3.2.2
Specific function: Enzyme catalyzing the degradation of lysoplasmalogen. Lysoplasmalogens are formed by the hydrolysis of the abundant membrane glycerophospholipids plasmalogens. May control the respective levels of plasmalogens and lysoplasmalogens in cells and modulate cell membrane properties.
Domains: YhhN (PF07947)

Reactions
1-(1-alkenyl)-sn-glycero-3-phosphocholine + Water = an aldehyde + Glycerophosphocholine (experimental data)
1-(1-alkenyl)-sn-glycero-3-phosphoethanolamine + Water = an aldehyde + sn-glycero-3-Phosphoethanolamine (experimental data)

Associated metabolites
Water; Glycerophosphocholine; sn-glycero-3-Phosphoethanolamine

Gene Ontology
Biological process: ether lipid metabolic process
Cellular component: cytoplasmic part; membrane; integral to membrane
Molecular function: alkenylglycerophosphocholine hydrolase activity; alkenylglycerophosphoethanolamine hydrolase activity